Regulog: Zur - Lactobacillaceae
Species: Lactobacillaceae
Database: RegPrecise 3
Biological process: Zinc homeostasis
Effector: Zinc ion, (Zn2+)
Regulator family: FUR
Regulator type: Transcription factor
Regulation mode: repressor
Genomes: Leuconostoc mesenteroides subsp. mesenteroides ATCC 8293 (4 genes); Oenococcus oeni PSU-1 (4 genes); Lactobacillus plantarum WCFS1 (7 genes); Pediococcus pentosaceus ATCC 25745 (4 genes); Lactobacillus sakei subsp. sakei 23K (3 genes); Lactobacillus casei ATCC 334 (6 genes); Lactobacillus fermentum IFO 3956 (5 genes); Lactobacillus salivarius subsp. salivarius UCC118 (6 genes); Lactobacillus brevis ATCC 367 (5 genes); Lactobacillus reuteri JCM 1112 (3 genes); Lactobacillus rhamnosus GG (5 genes)
Most common sites: TAAAACGTAATGATTACTATTTA, TAAATAGTAATGATTACGAATTA, TAAATAGTAATAATTACTATAAT, TTAAAAGTAATTGTTACTATTTA, TTTAAAGTAATCATTACTTTTTG, TTAATAGTAATGATTACTATAAT

Regulated gene orthologs, most conserved first:
- znuA (Zinc ABC transporter, substrate-binding protein): 11 of 11 genomes (LEUM_0803, OEOE_1188, lp_3302, PEPE_0289, LSA0282, LSEI_2427, LAF_0191, LSL_1587, LVIS_0470, LAR_0207, LGG_02423)
- znuC (Zinc ABC transporter, ATP-binding protein): 11 of 11 genomes (LEUM_0804, OEOE_1187, lp_0463, PEPE_0290, LSA0283, LSEI_0242, LAF_0192, LSL_1586, LVIS_0471, LAR_0208, LGG_00285)
- znuB (Zinc ABC transporter, permease protein): 10 of 11 genomes (LEUM_0805, lp_0464, PEPE_0291, LSA0284, LSEI_0243, LAF_0193, LSL_1585, LVIS_0472, LAR_0209, LGG_00286)
- zur (Zinc homeostasis transcriptional regulator Zur, Fur family): 7 of 11 genomes (OEOE_1189, lp_0868, PEPE_0386, LSEI_2025, LAF_1665, LSL_1450, LGG_02012)
- rpsN2 (Small subunit ribosomal protein S14, zinc-independent): 6 of 11 genomes (lp_2216, LSEI_2425, LAF_1127, LSL_1944, LVIS_0360, LGG_02422)
- lp_0947 (Conserved hypothetical protein): 5 of 11 genomes (LEUM_0082, OEOE_0084, lp_0947, LSEI_2426, LSL_1943)
